Lipid A biosynthesis (KDO)2-(lauroyl)-lipid IVA acyltransferase (msbB, b1855, UniProt P24205)

Organism: Escherichia coli K-12 MG1655
EC: 2.3.1.243
Location: Cell inner membrane; Single-pass membrane protein (Potential)
General function: Involved in transferase activity, transferring acyl groups
Specific function: Transfers myristate or laurate, activated on ACP, to the lipid IVA moiety of (KDO)2-(lauroyl)-lipid IVA. Decanoyl, palmitoyl, palmitoleoyl, and (R)-3-hydroxymyristoyl-ACP are poor acyl donors. Functions optimally after laurate incorporation by htrB has taken place. Acylates (KDO)2-(lauroyl)-lipid IVA about 100 times faster than (KDO)2-lipid IVA. Displays a preference for myristoyl-ACP over lauroyl-ACP

Reactions:
KDO2-Lipid A + Acyl-carrier protein + Tetradecanoyl-[acp] + Lauroyl-KDO2-lipid IV(A) <=> Tetradecanoyl-[acp] + Lauroyl-KDO2-lipid IV(A) + Acyl-carrier protein
Lauroyl-KDO2-lipid IV(A) + myristoyl-[acp] => a holo-[acyl-carrier protein] + (KDO)2-lipid A
KDO2-(palmitoleoyl)-lipid IVA + myristoyl-[acp] => KDO2-lipid A, cold adapted + a holo-[acyl-carrier protein]
KDO(2)-lipid IV(A) with laurate + Myristoyl-ACP (n-C14:0ACP) => acyl carrier protein + KDO2-Lipid A
KDO(2)-lipid IV(A) with palmitoleoyl + Myristoyl-ACP (n-C14:0ACP) => acyl carrier protein + cold adapted KDO(2)-lipid (A)

Pathways:
Lipopolysaccharide biosynthesis (ec00540)

Metabolites:
(KDO)2-lipid A; KDO(2)-lipid IV(A) with laurate; KDO2-(palmitoleoyl)-lipid IVA; KDO2-Lipid A; KDO2-lipid A, cold adapted; Lauroyl-KDO2-lipid IV(A)

Gene Ontology:
Component: cell part; cell wall; external encapsulating structure; Gram-negative-bacterium-type cell wall; integral to membrane; intrinsic to membrane; membrane part; peptidoglycan-based cell wall
Function: acyltransferase activity; catalytic activity; transferase activity; transferase activity, transferring acyl groups; transferase activity, transferring acyl groups other than amino-acyl groups
Process: carbohydrate metabolic process; lipid biosynthetic process; lipid metabolic process; lipopolysaccharide biosynthetic process; lipopolysaccharide core region biosynthetic process; metabolic process; oligosaccharide biosynthetic process; oligosaccharide metabolic process; primary metabolic process

References:
PMID 9278503, PMID 9099672, PMID 1356966, PMID 16738553, PMID 9097040, PMID 1732206